Enzyme: JMJD1C
Organism: Homo sapiens
Modification: demethylation
Protein name: Jumonji domain-containing protein 1C

Substrates and sites (the sources may list a subunit or partner of the modifying enzyme):
H3-3B: Lys10 [SIGNOR; PMID 32034158]
H3-4: Lys10 [SIGNOR; PMID 32034158]
H3C3: Lys10 [SIGNOR; PMID 32034158]